Source: MetaCyc pathway diagram

Processes:
1. GGPP => terpentedienyl diphosphate
   catalysed by: terpentedienyl-diphosphate synthase (needs or is activated by Mg2+)
2. terpentedienyl diphosphate => terpentetriene + diphosphate
   catalysed by: terpentetriene synthase (needs or is activated by Mg2+)
3. terpentetriene + 3 O2 => terpentecin

This is the pathway terpentecin biosynthesis

Identifier: PWY-5930
